microRNA: hsa-miR-6769b-5p
Species: Mus musculus
Database: miRTarBase
Content: experimentally tested microRNA to target interactions; genes are those of the organism named

Weak evidence from HITS-CLIP聽, PMID 24038734 (1):
Gli2
